One subsystem of OptFlux repository model AraGEM, a genome-scale metabolic model of Arabidopsis thaliana: 3 reactions.

- H+_c [cytosol] ⇌ H+_m [mitochondrion]. TCM21, no gene assigned.
- H+_c [cytosol] ⇌ H+_p [plastid]. TCP22, no gene assigned.
- H+_c [cytosol] ⇌ H+_x [peroxisome]. TCX18, no gene assigned.

Subsystem: Proton transporter